RHEA:13077: acyl-phosphate--hexose phosphotransferase

Enzyme classification: EC 2.7.1.61, acyl-phosphate--hexose phosphotransferase
Equation: a D-hexose + an acyl phosphate = a D-hexose phosphate + a carboxylate + H(+)
Left side:
- a D-hexose [D-hexose]: CHEBI:4194; formula C6H12O6, charge 0
- an acyl phosphate [acyl monophosphate(2−)]: CHEBI:59918; formula CO5PR, charge -2; SMILES *C(=O)OP(=O)([O-])[O-]
Right side:
- a D-hexose phosphate [D-hexose phosphate(2−)]: CHEBI:140159; formula C6H11O9P, charge -2
- a carboxylate [carboxylic acid anion]: CHEBI:29067; formula CO2R, charge -1; SMILES [1*]C(=O)[O-]
- H(+) [hydron]: CHEBI:15378; formula H, charge 1; SMILES [H+]
Status: approved, chemically balanced.
Gene Ontology function: GO:0047328 acyl-phosphate-hexose phosphotransferase activity
Cross-references: MetaCyc 2.7.1.61-RXN; KEGG R03841

Literature: PMID:196625, PMID:6033450
